Reaction: GDP-L-fucose + Phenyl-beta-D-galactopyranoside <-> GDP + alpha-L-Fucosyl-(1->2)-beta-D-galactosyl phenol (SABIO-RK)

Mus musculus: type 2 galactoside ?-(1,2)-fucosyltransferase (EC 2.4.1.344), Fut1 (O09160). Source: Molecular cloning, chromosomal assignment and tissue-specific expression of a murine alpha(1,2)fucosyltransferase expressed in thymic and epididymal epithelial cells (PMID 9355741).
  Phenyl-beta-D-galactopyranoside + GDP-L-fucose => GDP + alpha-L-Fucosyl-(1->2)-beta-D-galactosyl phenol; rate law Michaelis-Menten; recombinant; pH 6.1, 37 °C; concentration(Phenyl-beta-D-galactopyranoside) 0.001 to 0.05 M, concentration(GDP-L-fucose) 3e-06 M, Km(Phenyl-beta-D-galactopyranoside) 0.0076 M
  Phenyl-beta-D-galactopyranoside + GDP-L-fucose => GDP + alpha-L-Fucosyl-(1->2)-beta-D-galactosyl phenol; rate law Michaelis-Menten; recombinant; pH 6.1, 37 °C; concentration(GDP-L-fucose) 5e-06 to 0.0005 M, concentration(Phenyl-beta-D-galactopyranoside) 0.025 M, Km(GDP-L-fucose) 7.9e-05 M
Mus musculus: type 2 galactoside ?-(1,2)-fucosyltransferase (EC 2.4.1.344), Fut2 (Q9JL27). Source: Molecular cloning, genomic mapping, and expression of two secretor blood group alpha (1,2)fucosyltransferase genes differentially regulated in mouse uterine epithelium and gastrointestinal tract (PMID 11323419).
  Phenyl-beta-D-galactopyranoside + GDP-L-fucose => GDP + alpha-L-Fucosyl-(1->2)-beta-D-galactosyl phenol; recombinant; pH 6.1, 37 °C; concentration(GDP-L-fucose) 3e-06 M, concentration(Phenyl-beta-D-galactopyranoside) 0.001 to 0.05 M, Km(Phenyl-beta-D-galactopyranoside) 0.0102 M
Rattus norvegicus: type 2 galactoside ?-(1,2)-fucosyltransferase (EC 2.4.1.344), Fut1 (Q10980). Source: Comparison of the three rat GDP-L-fucose:beta-D-galactoside 2-alpha-L-fucosyltransferases FTA, FTB and FTC (PMID 11179967).
  GDP-L-fucose + Phenyl-beta-D-galactopyranoside => GDP + alpha-L-Fucosyl-(1->2)-beta-D-galactosyl phenol; rate law Michaelis-Menten; recombinant; pH 6, 37 °C; Vmax/Km(Phenyl-beta-D-galactopyranoside) 1.444e-12 l s^-1, concentration(GDP-L-fucose) 0.000117 M, Km(Phenyl-beta-D-galactopyranoside) 0.025 M, Vmax 3.611e-14 mol/s
Rattus norvegicus: type 2 galactoside ?-(1,2)-fucosyltransferase (EC 2.4.1.344), Fut2 (Q10984). Source: Comparison of the three rat GDP-L-fucose:beta-D-galactoside 2-alpha-L-fucosyltransferases FTA, FTB and FTC (PMID 11179967).
  GDP-L-fucose + Phenyl-beta-D-galactopyranoside => alpha-L-Fucosyl-(1->2)-beta-D-galactosyl phenol + GDP; rate law Michaelis-Menten; recombinant; pH 6, 37 °C; concentration(GDP-L-fucose) 0.000117 M, Vmax 1.111e-15 mol/s, Km(Phenyl-beta-D-galactopyranoside) 0.033 M, Vmax/Km(Phenyl-beta-D-galactopyranoside) 3.333e-14 l s^-1